Pathway analysis using the KEGG database
Dioscin Inhibits HSC-T6 Cell Migration via Adjusting SDC-4 Expression: Insights from iTRAQ-Based Quantitative Proteomics. Lianhong Yin, et al. Front Pharmacol. 2017;8:665. PMC5627034, F3

Pathway analysis using the KEGG database. KEGG ID: proteoglycans in cancer (rno05205). Proteins with red shading were the differentially expressed genes.
